Regulator: NPLOC4
Type: protein
Organism: Homo sapiens
Identifier: Q8TAT6
Protein name: Nuclear protein localization protein 4 homolog

Targets:
- NPLOC4 up-regulates the activity of UFD1 by binding. PMID 20442859
- NPLOC4 is a component of RQC complex (complex). PMID 28528489